Target: SLC2A12
Organism: Homo sapiens
Identifier: Q8TD20
Protein name: Solute carrier family 2, facilitated glucose transporter member 12

Regulation collected from pathway and interaction resources:
AR (Androgen receptor) regulates transcription of SLC2A12 [HTRIdb; PMID 20610535]
TP53 (Cellular tumor antigen p53) represses transcription of SLC2A12 [ExTRI, NTNU.Curated, PAZAR, DoRothEA confidence D; PMID 21862591]
SRA1 acts on SLC2A12 [LncRNADisease; PMID 20219889]

Intercellular roles and location: cell surface, intracellular, plasma membrane, receptor, transmembrane, transporter